Hayer2005_AMPAR_traff_model0 (BioModels MODEL9086207764) (part 4 of 7)

Publication: PMID 16110334

127. PP2B_slash_CaM_Ca_n_minus_CaNAB_slash_dephosph_minus_PP1_minus_I_star__1: PP1_slash_PP1_minus_I1_star_ [geometry] + PP2B_slash_CaM_Ca_n_minus_CaNAB [geometry] <=> PP2B_slash_CaM_Ca_n_minus_CaNAB_slash_dephosph_minus_PP1_minus_I_star__slash_dephosph_minus_PP1_minus_I_star__cplx [geometry]
   rate = k1 * PP1_slash_PP1_minus_I1_star_ * PP2B_slash_CaM_Ca_n_minus_CaNAB - k2 * PP2B_slash_CaM_Ca_n_minus_CaNAB_slash_dephosph_minus_PP1_minus_I_star__slash_dephosph_minus_PP1_minus_I_star__cplx
   with k1 = 3.07798e-17 litre^2 10^-6 mole^-1 second^-1, k2 = 1.224e-16 litre second^-1
128. PP2B_slash_CaM_Ca_n_minus_CaNAB_slash_dephosph_minus_PP1_minus_I_star__2: PP2B_slash_CaM_Ca_n_minus_CaNAB_slash_dephosph_minus_PP1_minus_I_star__slash_dephosph_minus_PP1_minus_I_star__cplx [geometry] => PP1_slash_PP1_minus_I1 [geometry] + PP2B_slash_CaM_Ca_n_minus_CaNAB [geometry]
   rate = k3 * PP2B_slash_CaM_Ca_n_minus_CaNAB_slash_dephosph_minus_PP1_minus_I_star__slash_dephosph_minus_PP1_minus_I_star__cplx
   with k3 = 3.06e-17 litre second^-1
129. PP2B_slash_CaM_Ca_n_minus_CaNAB_slash_dephosph_inhib1_PSD_1: PP1_PSD_slash_I1_star_ [geometry_sbo_1_sbc_] + PP2B_slash_CaM_Ca_n_minus_CaNAB [geometry] <=> PP2B_slash_CaM_Ca_n_minus_CaNAB_slash_dephosph_inhib1_PSD_slash_dephosph_inhib1_PSD_cplx [geometry]
   rate = k1 * PP1_PSD_slash_I1_star_ * PP2B_slash_CaM_Ca_n_minus_CaNAB - k2 * PP2B_slash_CaM_Ca_n_minus_CaNAB_slash_dephosph_inhib1_PSD_slash_dephosph_inhib1_PSD_cplx
   with k1 = 3.42004e-18 litre^2 10^-6 mole^-1 second^-1, k2 = 1.224e-16 litre second^-1
130. PP2B_slash_CaM_Ca_n_minus_CaNAB_slash_dephosph_inhib1_PSD_2: PP2B_slash_CaM_Ca_n_minus_CaNAB_slash_dephosph_inhib1_PSD_slash_dephosph_inhib1_PSD_cplx [geometry] => PP1_PSD_slash_I1 [geometry_sbo_1_sbc_] + PP2B_slash_CaM_Ca_n_minus_CaNAB [geometry]
   rate = k3 * PP2B_slash_CaM_Ca_n_minus_CaNAB_slash_dephosph_inhib1_PSD_slash_dephosph_inhib1_PSD_cplx
   with k3 = 3.06e-17 litre second^-1
131. PP2B_slash_CaM_Ca_n_minus_CaNAB_slash_dephosph_minus_PP1_minus_I_star__PSD_1: PP1_PSD_slash_PP1_minus_I1_star_ [geometry_sbo_1_sbc_] + PP2B_slash_CaM_Ca_n_minus_CaNAB [geometry] <=> PP2B_slash_CaM_Ca_n_minus_CaNAB_slash_dephosph_minus_PP1_minus_I_star__PSD_slash_dephosph_minus_PP1_minus_I_star__PSD_cplx [geometry]
   rate = k1 * PP1_PSD_slash_PP1_minus_I1_star_ * PP2B_slash_CaM_Ca_n_minus_CaNAB - k2 * PP2B_slash_CaM_Ca_n_minus_CaNAB_slash_dephosph_minus_PP1_minus_I_star__PSD_slash_dephosph_minus_PP1_minus_I_star__PSD_cplx
   with k1 = 3.42004e-18 litre^2 10^-6 mole^-1 second^-1, k2 = 1.224e-16 litre second^-1
132. PP2B_slash_CaM_Ca_n_minus_CaNAB_slash_dephosph_minus_PP1_minus_I_star__PSD_2: PP2B_slash_CaM_Ca_n_minus_CaNAB_slash_dephosph_minus_PP1_minus_I_star__PSD_slash_dephosph_minus_PP1_minus_I_star__PSD_cplx [geometry] => PP1_PSD_slash_PP1_minus_I1 [geometry_sbo_1_sbc_] + PP2B_slash_CaM_Ca_n_minus_CaNAB [geometry]
   rate = k3 * PP2B_slash_CaM_Ca_n_minus_CaNAB_slash_dephosph_minus_PP1_minus_I_star__PSD_slash_dephosph_minus_PP1_minus_I_star__PSD_cplx
   with k3 = 3.06e-17 litre second^-1
133. PP2B_slash_CaM_Ca_n_minus_CaNAB_slash_PP2B_sbo_17_sbc__1: AMPAR_slash_A845_star__B [geometry] + PP2B_slash_CaM_Ca_n_minus_CaNAB [geometry] <=> PP2B_slash_CaM_Ca_n_minus_CaNAB_slash_PP2B_sbo_17_sbc__slash_PP2B_sbo_17_sbc__cplx [geometry]
   rate = k1 * AMPAR_slash_A845_star__B * PP2B_slash_CaM_Ca_n_minus_CaNAB - k2 * PP2B_slash_CaM_Ca_n_minus_CaNAB_slash_PP2B_sbo_17_sbc__slash_PP2B_sbo_17_sbc__cplx
   with k1 = 1.81064e-16 litre^2 10^-6 mole^-1 second^-1, k2 = 7.2e-16 litre second^-1
134. PP2B_slash_CaM_Ca_n_minus_CaNAB_slash_PP2B_sbo_17_sbc__2: PP2B_slash_CaM_Ca_n_minus_CaNAB_slash_PP2B_sbo_17_sbc__slash_PP2B_sbo_17_sbc__cplx [geometry] => AMPAR_slash_A_B [geometry] + PP2B_slash_CaM_Ca_n_minus_CaNAB [geometry]
   rate = k3 * PP2B_slash_CaM_Ca_n_minus_CaNAB_slash_PP2B_sbo_17_sbc__slash_PP2B_sbo_17_sbc__cplx
   with k3 = 1.8e-16 litre second^-1
135. PP2B_slash_CaM_Ca_n_minus_CaNAB_slash_PP2B_sbo_18_sbc__1: AMPAR_slash_A831_star_845_star__B [geometry] + PP2B_slash_CaM_Ca_n_minus_CaNAB [geometry] <=> PP2B_slash_CaM_Ca_n_minus_CaNAB_slash_PP2B_sbo_18_sbc__slash_PP2B_sbo_18_sbc__cplx [geometry]
   rate = k1 * AMPAR_slash_A831_star_845_star__B * PP2B_slash_CaM_Ca_n_minus_CaNAB - k2 * PP2B_slash_CaM_Ca_n_minus_CaNAB_slash_PP2B_sbo_18_sbc__slash_PP2B_sbo_18_sbc__cplx
   with k1 = 1.81064e-16 litre^2 10^-6 mole^-1 second^-1, k2 = 7.2e-16 litre second^-1
136. PP2B_slash_CaM_Ca_n_minus_CaNAB_slash_PP2B_sbo_18_sbc__2: PP2B_slash_CaM_Ca_n_minus_CaNAB_slash_PP2B_sbo_18_sbc__slash_PP2B_sbo_18_sbc__cplx [geometry] => AMPAR_slash_A831_star__B [geometry] + PP2B_slash_CaM_Ca_n_minus_CaNAB [geometry]
   rate = k3 * PP2B_slash_CaM_Ca_n_minus_CaNAB_slash_PP2B_sbo_18_sbc__slash_PP2B_sbo_18_sbc__cplx
   with k3 = 1.8e-16 litre second^-1
137. PP2B_slash_CaM_Ca_n_minus_CaNAB_slash_PP2B_sbo_19_sbc__1: AMPAR_slash_A845_star__B831_star_ [geometry] + PP2B_slash_CaM_Ca_n_minus_CaNAB [geometry] <=> PP2B_slash_CaM_Ca_n_minus_CaNAB_slash_PP2B_sbo_19_sbc__slash_PP2B_sbo_19_sbc__cplx [geometry]
   rate = k1 * AMPAR_slash_A845_star__B831_star_ * PP2B_slash_CaM_Ca_n_minus_CaNAB - k2 * PP2B_slash_CaM_Ca_n_minus_CaNAB_slash_PP2B_sbo_19_sbc__slash_PP2B_sbo_19_sbc__cplx
   with k1 = 1.81064e-16 litre^2 10^-6 mole^-1 second^-1, k2 = 7.2e-16 litre second^-1
138. PP2B_slash_CaM_Ca_n_minus_CaNAB_slash_PP2B_sbo_19_sbc__2: PP2B_slash_CaM_Ca_n_minus_CaNAB_slash_PP2B_sbo_19_sbc__slash_PP2B_sbo_19_sbc__cplx [geometry] => AMPAR_slash_A_B831_star_ [geometry] + PP2B_slash_CaM_Ca_n_minus_CaNAB [geometry]
   rate = k3 * PP2B_slash_CaM_Ca_n_minus_CaNAB_slash_PP2B_sbo_19_sbc__slash_PP2B_sbo_19_sbc__cplx
   with k3 = 1.8e-16 litre second^-1
139. PP2B_slash_CaM_Ca_n_minus_CaNAB_slash_PP2B_sbo_20_sbc__1: AMPAR_slash_A831_star_845_star__B831_star_ [geometry] + PP2B_slash_CaM_Ca_n_minus_CaNAB [geometry] <=> PP2B_slash_CaM_Ca_n_minus_CaNAB_slash_PP2B_sbo_20_sbc__slash_PP2B_sbo_20_sbc__cplx [geometry]
   rate = k1 * AMPAR_slash_A831_star_845_star__B831_star_ * PP2B_slash_CaM_Ca_n_minus_CaNAB - k2 * PP2B_slash_CaM_Ca_n_minus_CaNAB_slash_PP2B_sbo_20_sbc__slash_PP2B_sbo_20_sbc__cplx
   with k1 = 1.81064e-16 litre^2 10^-6 mole^-1 second^-1, k2 = 7.2e-16 litre second^-1
140. PP2B_slash_CaM_Ca_n_minus_CaNAB_slash_PP2B_sbo_20_sbc__2: PP2B_slash_CaM_Ca_n_minus_CaNAB_slash_PP2B_sbo_20_sbc__slash_PP2B_sbo_20_sbc__cplx [geometry] => AMPAR_slash_A831_star__B831_star_ [geometry] + PP2B_slash_CaM_Ca_n_minus_CaNAB [geometry]
   rate = k3 * PP2B_slash_CaM_Ca_n_minus_CaNAB_slash_PP2B_sbo_20_sbc__slash_PP2B_sbo_20_sbc__cplx
   with k3 = 1.8e-16 litre second^-1
141. PP2B_slash_CaM_Ca_n_minus_CaNAB_slash_PP2B_sbo_21_sbc__1: AMPAR_slash_A_B845_star_ [geometry] + PP2B_slash_CaM_Ca_n_minus_CaNAB [geometry] <=> PP2B_slash_CaM_Ca_n_minus_CaNAB_slash_PP2B_sbo_21_sbc__slash_PP2B_sbo_21_sbc__cplx [geometry]
   rate = k1 * AMPAR_slash_A_B845_star_ * PP2B_slash_CaM_Ca_n_minus_CaNAB - k2 * PP2B_slash_CaM_Ca_n_minus_CaNAB_slash_PP2B_sbo_21_sbc__slash_PP2B_sbo_21_sbc__cplx
   with k1 = 1.81064e-16 litre^2 10^-6 mole^-1 second^-1, k2 = 7.2e-16 litre second^-1
142. PP2B_slash_CaM_Ca_n_minus_CaNAB_slash_PP2B_sbo_21_sbc__2: PP2B_slash_CaM_Ca_n_minus_CaNAB_slash_PP2B_sbo_21_sbc__slash_PP2B_sbo_21_sbc__cplx [geometry] => AMPAR_slash_A_B [geometry] + PP2B_slash_CaM_Ca_n_minus_CaNAB [geometry]
   rate = k3 * PP2B_slash_CaM_Ca_n_minus_CaNAB_slash_PP2B_sbo_21_sbc__slash_PP2B_sbo_21_sbc__cplx
   with k3 = 1.8e-16 litre second^-1
143. PP2B_slash_CaM_Ca_n_minus_CaNAB_slash_PP2B_sbo_22_sbc__1: AMPAR_slash_A831_star__B845_star_ [geometry] + PP2B_slash_CaM_Ca_n_minus_CaNAB [geometry] <=> PP2B_slash_CaM_Ca_n_minus_CaNAB_slash_PP2B_sbo_22_sbc__slash_PP2B_sbo_22_sbc__cplx [geometry]
   rate = k1 * AMPAR_slash_A831_star__B845_star_ * PP2B_slash_CaM_Ca_n_minus_CaNAB - k2 * PP2B_slash_CaM_Ca_n_minus_CaNAB_slash_PP2B_sbo_22_sbc__slash_PP2B_sbo_22_sbc__cplx
   with k1 = 1.81064e-16 litre^2 10^-6 mole^-1 second^-1, k2 = 7.2e-16 litre second^-1
144. PP2B_slash_CaM_Ca_n_minus_CaNAB_slash_PP2B_sbo_22_sbc__2: PP2B_slash_CaM_Ca_n_minus_CaNAB_slash_PP2B_sbo_22_sbc__slash_PP2B_sbo_22_sbc__cplx [geometry] => AMPAR_slash_A831_star__B [geometry] + PP2B_slash_CaM_Ca_n_minus_CaNAB [geometry]
   rate = k3 * PP2B_slash_CaM_Ca_n_minus_CaNAB_slash_PP2B_sbo_22_sbc__slash_PP2B_sbo_22_sbc__cplx
   with k3 = 1.8e-16 litre second^-1
145. PP2B_slash_CaM_Ca_n_minus_CaNAB_slash_PP2B_sbo_23_sbc__1: AMPAR_slash_A_B831_star_845_star_ [geometry] + PP2B_slash_CaM_Ca_n_minus_CaNAB [geometry] <=> PP2B_slash_CaM_Ca_n_minus_CaNAB_slash_PP2B_sbo_23_sbc__slash_PP2B_sbo_23_sbc__cplx [geometry]
   rate = k1 * AMPAR_slash_A_B831_star_845_star_ * PP2B_slash_CaM_Ca_n_minus_CaNAB - k2 * PP2B_slash_CaM_Ca_n_minus_CaNAB_slash_PP2B_sbo_23_sbc__slash_PP2B_sbo_23_sbc__cplx
   with k1 = 1.81064e-16 litre^2 10^-6 mole^-1 second^-1, k2 = 7.2e-16 litre second^-1
146. PP2B_slash_CaM_Ca_n_minus_CaNAB_slash_PP2B_sbo_23_sbc__2: PP2B_slash_CaM_Ca_n_minus_CaNAB_slash_PP2B_sbo_23_sbc__slash_PP2B_sbo_23_sbc__cplx [geometry] => AMPAR_slash_A_B831_star_ [geometry] + PP2B_slash_CaM_Ca_n_minus_CaNAB [geometry]
   rate = k3 * PP2B_slash_CaM_Ca_n_minus_CaNAB_slash_PP2B_sbo_23_sbc__slash_PP2B_sbo_23_sbc__cplx
   with k3 = 1.8e-16 litre second^-1
147. PP2B_slash_CaM_Ca_n_minus_CaNAB_slash_PP2B_sbo_24_sbc__1: AMPAR_slash_A831_star__B831_star_845_star_ [geometry] + PP2B_slash_CaM_Ca_n_minus_CaNAB [geometry] <=> PP2B_slash_CaM_Ca_n_minus_CaNAB_slash_PP2B_sbo_24_sbc__slash_PP2B_sbo_24_sbc__cplx [geometry]
   rate = k1 * AMPAR_slash_A831_star__B831_star_845_star_ * PP2B_slash_CaM_Ca_n_minus_CaNAB - k2 * PP2B_slash_CaM_Ca_n_minus_CaNAB_slash_PP2B_sbo_24_sbc__slash_PP2B_sbo_24_sbc__cplx
   with k1 = 1.81064e-16 litre^2 10^-6 mole^-1 second^-1, k2 = 7.2e-16 litre second^-1
148. PP2B_slash_CaM_Ca_n_minus_CaNAB_slash_PP2B_sbo_24_sbc__2: PP2B_slash_CaM_Ca_n_minus_CaNAB_slash_PP2B_sbo_24_sbc__slash_PP2B_sbo_24_sbc__cplx [geometry] => AMPAR_slash_A831_star__B831_star_ [geometry] + PP2B_slash_CaM_Ca_n_minus_CaNAB [geometry]
   rate = k3 * PP2B_slash_CaM_Ca_n_minus_CaNAB_slash_PP2B_sbo_24_sbc__slash_PP2B_sbo_24_sbc__cplx
   with k3 = 1.8e-16 litre second^-1
149. PP2B_slash_CaM_Ca_n_minus_CaNAB_slash_PP2B_sbo_25_sbc__1: AMPAR_slash_A845_star__B845_star_ [geometry] + PP2B_slash_CaM_Ca_n_minus_CaNAB [geometry] <=> PP2B_slash_CaM_Ca_n_minus_CaNAB_slash_PP2B_sbo_25_sbc__slash_PP2B_sbo_25_sbc__cplx [geometry]
   rate = k1 * AMPAR_slash_A845_star__B845_star_ * PP2B_slash_CaM_Ca_n_minus_CaNAB - k2 * PP2B_slash_CaM_Ca_n_minus_CaNAB_slash_PP2B_sbo_25_sbc__slash_PP2B_sbo_25_sbc__cplx
   with k1 = 1.81064e-16 litre^2 10^-6 mole^-1 second^-1, k2 = 7.2e-16 litre second^-1
150. PP2B_slash_CaM_Ca_n_minus_CaNAB_slash_PP2B_sbo_25_sbc__2: PP2B_slash_CaM_Ca_n_minus_CaNAB_slash_PP2B_sbo_25_sbc__slash_PP2B_sbo_25_sbc__cplx [geometry] => AMPAR_slash_A_B845_star_ [geometry] + PP2B_slash_CaM_Ca_n_minus_CaNAB [geometry]
   rate = k3 * PP2B_slash_CaM_Ca_n_minus_CaNAB_slash_PP2B_sbo_25_sbc__slash_PP2B_sbo_25_sbc__cplx
   with k3 = 1.8e-16 litre second^-1
151. PP2B_slash_CaM_Ca_n_minus_CaNAB_slash_PP2B_sbo_26_sbc__1: AMPAR_slash_A831_star_845_star__B845_star_ [geometry] + PP2B_slash_CaM_Ca_n_minus_CaNAB [geometry] <=> PP2B_slash_CaM_Ca_n_minus_CaNAB_slash_PP2B_sbo_26_sbc__slash_PP2B_sbo_26_sbc__cplx [geometry]
   rate = k1 * AMPAR_slash_A831_star_845_star__B845_star_ * PP2B_slash_CaM_Ca_n_minus_CaNAB - k2 * PP2B_slash_CaM_Ca_n_minus_CaNAB_slash_PP2B_sbo_26_sbc__slash_PP2B_sbo_26_sbc__cplx
   with k1 = 1.81064e-16 litre^2 10^-6 mole^-1 second^-1, k2 = 7.2e-16 litre second^-1
152. PP2B_slash_CaM_Ca_n_minus_CaNAB_slash_PP2B_sbo_26_sbc__2: PP2B_slash_CaM_Ca_n_minus_CaNAB_slash_PP2B_sbo_26_sbc__slash_PP2B_sbo_26_sbc__cplx [geometry] => AMPAR_slash_A831_star__B845_star_ [geometry] + PP2B_slash_CaM_Ca_n_minus_CaNAB [geometry]
   rate = k3 * PP2B_slash_CaM_Ca_n_minus_CaNAB_slash_PP2B_sbo_26_sbc__slash_PP2B_sbo_26_sbc__cplx
   with k3 = 1.8e-16 litre second^-1
153. PP2B_slash_CaM_Ca_n_minus_CaNAB_slash_PP2B_sbo_27_sbc__1: AMPAR_slash_A845_star__B831_star_845_star_ [geometry] + PP2B_slash_CaM_Ca_n_minus_CaNAB [geometry] <=> PP2B_slash_CaM_Ca_n_minus_CaNAB_slash_PP2B_sbo_27_sbc__slash_PP2B_sbo_27_sbc__cplx [geometry]
   rate = k1 * AMPAR_slash_A845_star__B831_star_845_star_ * PP2B_slash_CaM_Ca_n_minus_CaNAB - k2 * PP2B_slash_CaM_Ca_n_minus_CaNAB_slash_PP2B_sbo_27_sbc__slash_PP2B_sbo_27_sbc__cplx
   with k1 = 1.81064e-16 litre^2 10^-6 mole^-1 second^-1, k2 = 7.2e-16 litre second^-1
154. PP2B_slash_CaM_Ca_n_minus_CaNAB_slash_PP2B_sbo_27_sbc__2: PP2B_slash_CaM_Ca_n_minus_CaNAB_slash_PP2B_sbo_27_sbc__slash_PP2B_sbo_27_sbc__cplx [geometry] => AMPAR_slash_A_B831_star_845_star_ [geometry] + PP2B_slash_CaM_Ca_n_minus_CaNAB [geometry]
   rate = k3 * PP2B_slash_CaM_Ca_n_minus_CaNAB_slash_PP2B_sbo_27_sbc__slash_PP2B_sbo_27_sbc__cplx
   with k3 = 1.8e-16 litre second^-1
155. PP2B_slash_CaM_Ca_n_minus_CaNAB_slash_PP2B_sbo_28_sbc__1: AMPAR_slash_A835_star_845_star__B835_star_845_star_ [geometry] + PP2B_slash_CaM_Ca_n_minus_CaNAB [geometry] <=> PP2B_slash_CaM_Ca_n_minus_CaNAB_slash_PP2B_sbo_28_sbc__slash_PP2B_sbo_28_sbc__cplx [geometry]
   rate = k1 * AMPAR_slash_A835_star_845_star__B835_star_845_star_ * PP2B_slash_CaM_Ca_n_minus_CaNAB - k2 * PP2B_slash_CaM_Ca_n_minus_CaNAB_slash_PP2B_sbo_28_sbc__slash_PP2B_sbo_28_sbc__cplx
   with k1 = 1.81064e-16 litre^2 10^-6 mole^-1 second^-1, k2 = 7.2e-16 litre second^-1
156. PP2B_slash_CaM_Ca_n_minus_CaNAB_slash_PP2B_sbo_28_sbc__2: PP2B_slash_CaM_Ca_n_minus_CaNAB_slash_PP2B_sbo_28_sbc__slash_PP2B_sbo_28_sbc__cplx [geometry] => AMPAR_slash_A831_star__B831_star_845_star_ [geometry] + PP2B_slash_CaM_Ca_n_minus_CaNAB [geometry]
   rate = k3 * PP2B_slash_CaM_Ca_n_minus_CaNAB_slash_PP2B_sbo_28_sbc__slash_PP2B_sbo_28_sbc__cplx
   with k3 = 1.8e-16 litre second^-1
157. PP2B_slash_CaM_Ca_n_minus_CaNAB_slash_PP2B_sbo_29_sbc__1: AMPAR_slash_A845_star__B845_star_ [geometry] + PP2B_slash_CaM_Ca_n_minus_CaNAB [geometry] <=> PP2B_slash_CaM_Ca_n_minus_CaNAB_slash_PP2B_sbo_29_sbc__slash_PP2B_sbo_29_sbc__cplx [geometry]
   rate = k1 * AMPAR_slash_A845_star__B845_star_ * PP2B_slash_CaM_Ca_n_minus_CaNAB - k2 * PP2B_slash_CaM_Ca_n_minus_CaNAB_slash_PP2B_sbo_29_sbc__slash_PP2B_sbo_29_sbc__cplx
   with k1 = 1.81064e-16 litre^2 10^-6 mole^-1 second^-1, k2 = 7.2e-16 litre second^-1
158. PP2B_slash_CaM_Ca_n_minus_CaNAB_slash_PP2B_sbo_29_sbc__2: PP2B_slash_CaM_Ca_n_minus_CaNAB_slash_PP2B_sbo_29_sbc__slash_PP2B_sbo_29_sbc__cplx [geometry] => AMPAR_slash_A845_star__B [geometry] + PP2B_slash_CaM_Ca_n_minus_CaNAB [geometry]
   rate = k3 * PP2B_slash_CaM_Ca_n_minus_CaNAB_slash_PP2B_sbo_29_sbc__slash_PP2B_sbo_29_sbc__cplx
   with k3 = 1.8e-16 litre second^-1
159. PP2B_slash_CaM_Ca_n_minus_CaNAB_slash_PP2B_sbo_30_sbc__1: AMPAR_slash_A831_star_845_star__B845_star_ [geometry] + PP2B_slash_CaM_Ca_n_minus_CaNAB [geometry] <=> PP2B_slash_CaM_Ca_n_minus_CaNAB_slash_PP2B_sbo_30_sbc__slash_PP2B_sbo_30_sbc__cplx [geometry]
   rate = k1 * AMPAR_slash_A831_star_845_star__B845_star_ * PP2B_slash_CaM_Ca_n_minus_CaNAB - k2 * PP2B_slash_CaM_Ca_n_minus_CaNAB_slash_PP2B_sbo_30_sbc__slash_PP2B_sbo_30_sbc__cplx
   with k1 = 1.81064e-16 litre^2 10^-6 mole^-1 second^-1, k2 = 7.2e-16 litre second^-1
160. PP2B_slash_CaM_Ca_n_minus_CaNAB_slash_PP2B_sbo_30_sbc__2: PP2B_slash_CaM_Ca_n_minus_CaNAB_slash_PP2B_sbo_30_sbc__slash_PP2B_sbo_30_sbc__cplx [geometry] => AMPAR_slash_A831_star_845_star__B [geometry] + PP2B_slash_CaM_Ca_n_minus_CaNAB [geometry]
   rate = k3 * PP2B_slash_CaM_Ca_n_minus_CaNAB_slash_PP2B_sbo_30_sbc__slash_PP2B_sbo_30_sbc__cplx
   with k3 = 1.8e-16 litre second^-1
161. PP2B_slash_CaM_Ca_n_minus_CaNAB_slash_PP2B_sbo_31_sbc__1: AMPAR_slash_A845_star__B831_star_845_star_ [geometry] + PP2B_slash_CaM_Ca_n_minus_CaNAB [geometry] <=> PP2B_slash_CaM_Ca_n_minus_CaNAB_slash_PP2B_sbo_31_sbc__slash_PP2B_sbo_31_sbc__cplx [geometry]
   rate = k1 * AMPAR_slash_A845_star__B831_star_845_star_ * PP2B_slash_CaM_Ca_n_minus_CaNAB - k2 * PP2B_slash_CaM_Ca_n_minus_CaNAB_slash_PP2B_sbo_31_sbc__slash_PP2B_sbo_31_sbc__cplx
   with k1 = 1.81064e-16 litre^2 10^-6 mole^-1 second^-1, k2 = 7.2e-16 litre second^-1
162. PP2B_slash_CaM_Ca_n_minus_CaNAB_slash_PP2B_sbo_31_sbc__2: PP2B_slash_CaM_Ca_n_minus_CaNAB_slash_PP2B_sbo_31_sbc__slash_PP2B_sbo_31_sbc__cplx [geometry] => AMPAR_slash_A845_star__B831_star_ [geometry] + PP2B_slash_CaM_Ca_n_minus_CaNAB [geometry]
   rate = k3 * PP2B_slash_CaM_Ca_n_minus_CaNAB_slash_PP2B_sbo_31_sbc__slash_PP2B_sbo_31_sbc__cplx
   with k3 = 1.8e-16 litre second^-1
163. PP2B_slash_CaM_Ca_n_minus_CaNAB_slash_PP2B_sbo_32_sbc__1: AMPAR_slash_A835_star_845_star__B835_star_845_star_ [geometry] + PP2B_slash_CaM_Ca_n_minus_CaNAB [geometry] <=> PP2B_slash_CaM_Ca_n_minus_CaNAB_slash_PP2B_sbo_32_sbc__slash_PP2B_sbo_32_sbc__cplx [geometry]
   rate = k1 * AMPAR_slash_A835_star_845_star__B835_star_845_star_ * PP2B_slash_CaM_Ca_n_minus_CaNAB - k2 * PP2B_slash_CaM_Ca_n_minus_CaNAB_slash_PP2B_sbo_32_sbc__slash_PP2B_sbo_32_sbc__cplx
   with k1 = 1.81064e-16 litre^2 10^-6 mole^-1 second^-1, k2 = 7.2e-16 litre second^-1
164. PP2B_slash_CaM_Ca_n_minus_CaNAB_slash_PP2B_sbo_32_sbc__2: PP2B_slash_CaM_Ca_n_minus_CaNAB_slash_PP2B_sbo_32_sbc__slash_PP2B_sbo_32_sbc__cplx [geometry] => AMPAR_slash_A831_star_845_star__B831_star_ [geometry] + PP2B_slash_CaM_Ca_n_minus_CaNAB [geometry]
   rate = k3 * PP2B_slash_CaM_Ca_n_minus_CaNAB_slash_PP2B_sbo_32_sbc__slash_PP2B_sbo_32_sbc__cplx
   with k3 = 1.8e-16 litre second^-1
165. PP2B_slash_CaM_Ca_n_minus_CaNAB_slash_PP2B_1: AMPAR_memb_slash_A845_star__B845_star_ [geometry_sbo_1_sbc_] + PP2B_slash_CaM_Ca_n_minus_CaNAB [geometry] <=> PP2B_slash_CaM_Ca_n_minus_CaNAB_slash_PP2B_slash_PP2B_cplx [geometry]
   rate = k1 * AMPAR_memb_slash_A845_star__B845_star_ * PP2B_slash_CaM_Ca_n_minus_CaNAB - k2 * PP2B_slash_CaM_Ca_n_minus_CaNAB_slash_PP2B_slash_PP2B_cplx
   with k1 = 2.01182e-17 litre^2 10^-6 mole^-1 second^-1, k2 = 7.2e-16 litre second^-1
166. PP2B_slash_CaM_Ca_n_minus_CaNAB_slash_PP2B_2: PP2B_slash_CaM_Ca_n_minus_CaNAB_slash_PP2B_slash_PP2B_cplx [geometry] => AMPAR_memb_slash_A_B845_star_ [geometry_sbo_1_sbc_] + PP2B_slash_CaM_Ca_n_minus_CaNAB [geometry]
   rate = k3 * PP2B_slash_CaM_Ca_n_minus_CaNAB_slash_PP2B_slash_PP2B_cplx
   with k3 = 1.8e-16 litre second^-1
167. PP2B_slash_CaM_Ca_n_minus_CaNAB_slash_PP2B_sbo_1_sbc__1: AMPAR_memb_slash_A845_star__B845_star_ [geometry_sbo_1_sbc_] + PP2B_slash_CaM_Ca_n_minus_CaNAB [geometry] <=> PP2B_slash_CaM_Ca_n_minus_CaNAB_slash_PP2B_sbo_1_sbc__slash_PP2B_sbo_1_sbc__cplx [geometry]
   rate = k1 * AMPAR_memb_slash_A845_star__B845_star_ * PP2B_slash_CaM_Ca_n_minus_CaNAB - k2 * PP2B_slash_CaM_Ca_n_minus_CaNAB_slash_PP2B_sbo_1_sbc__slash_PP2B_sbo_1_sbc__cplx
   with k1 = 2.01182e-17 litre^2 10^-6 mole^-1 second^-1, k2 = 7.2e-16 litre second^-1
168. PP2B_slash_CaM_Ca_n_minus_CaNAB_slash_PP2B_sbo_1_sbc__2: PP2B_slash_CaM_Ca_n_minus_CaNAB_slash_PP2B_sbo_1_sbc__slash_PP2B_sbo_1_sbc__cplx [geometry] => AMPAR_memb_slash_A845_star__B [geometry_sbo_1_sbc_] + PP2B_slash_CaM_Ca_n_minus_CaNAB [geometry]
   rate = k3 * PP2B_slash_CaM_Ca_n_minus_CaNAB_slash_PP2B_sbo_1_sbc__slash_PP2B_sbo_1_sbc__cplx
   with k3 = 1.8e-16 litre second^-1
169. PP2B_slash_CaM_Ca_n_minus_CaNAB_slash_PP2B_sbo_2_sbc__1: AMPAR_memb_slash_A_B845_star_ [geometry_sbo_1_sbc_] + PP2B_slash_CaM_Ca_n_minus_CaNAB [geometry] <=> PP2B_slash_CaM_Ca_n_minus_CaNAB_slash_PP2B_sbo_2_sbc__slash_PP2B_sbo_2_sbc__cplx [geometry]
   rate = k1 * AMPAR_memb_slash_A_B845_star_ * PP2B_slash_CaM_Ca_n_minus_CaNAB - k2 * PP2B_slash_CaM_Ca_n_minus_CaNAB_slash_PP2B_sbo_2_sbc__slash_PP2B_sbo_2_sbc__cplx
   with k1 = 2.01182e-17 litre^2 10^-6 mole^-1 second^-1, k2 = 7.2e-16 litre second^-1
170. PP2B_slash_CaM_Ca_n_minus_CaNAB_slash_PP2B_sbo_2_sbc__2: PP2B_slash_CaM_Ca_n_minus_CaNAB_slash_PP2B_sbo_2_sbc__slash_PP2B_sbo_2_sbc__cplx [geometry] => AMPAR_memb_slash_A_B [geometry_sbo_1_sbc_] + PP2B_slash_CaM_Ca_n_minus_CaNAB [geometry]
   rate = k3 * PP2B_slash_CaM_Ca_n_minus_CaNAB_slash_PP2B_sbo_2_sbc__slash_PP2B_sbo_2_sbc__cplx
   with k3 = 1.8e-16 litre second^-1
171. PP2B_slash_CaM_Ca_n_minus_CaNAB_slash_PP2B_sbo_3_sbc__1: AMPAR_memb_slash_A845_star__B [geometry_sbo_1_sbc_] + PP2B_slash_CaM_Ca_n_minus_CaNAB [geometry] <=> PP2B_slash_CaM_Ca_n_minus_CaNAB_slash_PP2B_sbo_3_sbc__slash_PP2B_sbo_3_sbc__cplx [geometry]
   rate = k1 * AMPAR_memb_slash_A845_star__B * PP2B_slash_CaM_Ca_n_minus_CaNAB - k2 * PP2B_slash_CaM_Ca_n_minus_CaNAB_slash_PP2B_sbo_3_sbc__slash_PP2B_sbo_3_sbc__cplx
   with k1 = 2.01182e-17 litre^2 10^-6 mole^-1 second^-1, k2 = 7.2e-16 litre second^-1
172. PP2B_slash_CaM_Ca_n_minus_CaNAB_slash_PP2B_sbo_3_sbc__2: PP2B_slash_CaM_Ca_n_minus_CaNAB_slash_PP2B_sbo_3_sbc__slash_PP2B_sbo_3_sbc__cplx [geometry] => AMPAR_memb_slash_A_B [geometry_sbo_1_sbc_] + PP2B_slash_CaM_Ca_n_minus_CaNAB [geometry]
   rate = k3 * PP2B_slash_CaM_Ca_n_minus_CaNAB_slash_PP2B_sbo_3_sbc__slash_PP2B_sbo_3_sbc__cplx
   with k3 = 1.8e-16 litre second^-1
173. PP2B_slash_CaM_Ca_n_minus_CaNAB_slash_PP2B_sbo_4_sbc__1: AMPAR_memb_slash_A831_star_845_star__B845_star_ [geometry_sbo_1_sbc_] + PP2B_slash_CaM_Ca_n_minus_CaNAB [geometry] <=> PP2B_slash_CaM_Ca_n_minus_CaNAB_slash_PP2B_sbo_4_sbc__slash_PP2B_sbo_4_sbc__cplx [geometry]
   rate = k1 * AMPAR_memb_slash_A831_star_845_star__B845_star_ * PP2B_slash_CaM_Ca_n_minus_CaNAB - k2 * PP2B_slash_CaM_Ca_n_minus_CaNAB_slash_PP2B_sbo_4_sbc__slash_PP2B_sbo_4_sbc__cplx
   with k1 = 2.01182e-17 litre^2 10^-6 mole^-1 second^-1, k2 = 7.2e-16 litre second^-1
174. PP2B_slash_CaM_Ca_n_minus_CaNAB_slash_PP2B_sbo_4_sbc__2: PP2B_slash_CaM_Ca_n_minus_CaNAB_slash_PP2B_sbo_4_sbc__slash_PP2B_sbo_4_sbc__cplx [geometry] => AMPAR_memb_slash_A831_star__B845_star_ [geometry_sbo_1_sbc_] + PP2B_slash_CaM_Ca_n_minus_CaNAB [geometry]
   rate = k3 * PP2B_slash_CaM_Ca_n_minus_CaNAB_slash_PP2B_sbo_4_sbc__slash_PP2B_sbo_4_sbc__cplx
   with k3 = 1.8e-16 litre second^-1
175. PP2B_slash_CaM_Ca_n_minus_CaNAB_slash_PP2B_sbo_5_sbc__1: AMPAR_memb_slash_A831_star_845_star__B845_star_ [geometry_sbo_1_sbc_] + PP2B_slash_CaM_Ca_n_minus_CaNAB [geometry] <=> PP2B_slash_CaM_Ca_n_minus_CaNAB_slash_PP2B_sbo_5_sbc__slash_PP2B_sbo_5_sbc__cplx [geometry]
   rate = k1 * AMPAR_memb_slash_A831_star_845_star__B845_star_ * PP2B_slash_CaM_Ca_n_minus_CaNAB - k2 * PP2B_slash_CaM_Ca_n_minus_CaNAB_slash_PP2B_sbo_5_sbc__slash_PP2B_sbo_5_sbc__cplx
   with k1 = 2.01182e-17 litre^2 10^-6 mole^-1 second^-1, k2 = 7.2e-16 litre second^-1
176. PP2B_slash_CaM_Ca_n_minus_CaNAB_slash_PP2B_sbo_5_sbc__2: PP2B_slash_CaM_Ca_n_minus_CaNAB_slash_PP2B_sbo_5_sbc__slash_PP2B_sbo_5_sbc__cplx [geometry] => AMPAR_memb_slash_A831_star_845_star__B [geometry_sbo_1_sbc_] + PP2B_slash_CaM_Ca_n_minus_CaNAB [geometry]
   rate = k3 * PP2B_slash_CaM_Ca_n_minus_CaNAB_slash_PP2B_sbo_5_sbc__slash_PP2B_sbo_5_sbc__cplx
   with k3 = 1.8e-16 litre second^-1
177. PP2B_slash_CaM_Ca_n_minus_CaNAB_slash_PP2B_sbo_6_sbc__1: AMPAR_memb_slash_A831_star__B845_star_ [geometry_sbo_1_sbc_] + PP2B_slash_CaM_Ca_n_minus_CaNAB [geometry] <=> PP2B_slash_CaM_Ca_n_minus_CaNAB_slash_PP2B_sbo_6_sbc__slash_PP2B_sbo_6_sbc__cplx [geometry]
   rate = k1 * AMPAR_memb_slash_A831_star__B845_star_ * PP2B_slash_CaM_Ca_n_minus_CaNAB - k2 * PP2B_slash_CaM_Ca_n_minus_CaNAB_slash_PP2B_sbo_6_sbc__slash_PP2B_sbo_6_sbc__cplx
   with k1 = 2.01182e-17 litre^2 10^-6 mole^-1 second^-1, k2 = 7.2e-16 litre second^-1
178. PP2B_slash_CaM_Ca_n_minus_CaNAB_slash_PP2B_sbo_6_sbc__2: PP2B_slash_CaM_Ca_n_minus_CaNAB_slash_PP2B_sbo_6_sbc__slash_PP2B_sbo_6_sbc__cplx [geometry] => AMPAR_memb_slash_A831_star__B [geometry_sbo_1_sbc_] + PP2B_slash_CaM_Ca_n_minus_CaNAB [geometry]
   rate = k3 * PP2B_slash_CaM_Ca_n_minus_CaNAB_slash_PP2B_sbo_6_sbc__slash_PP2B_sbo_6_sbc__cplx
   with k3 = 1.8e-16 litre second^-1
179. PP2B_slash_CaM_Ca_n_minus_CaNAB_slash_PP2B_sbo_7_sbc__1: AMPAR_memb_slash_A831_star_845_star__B [geometry_sbo_1_sbc_] + PP2B_slash_CaM_Ca_n_minus_CaNAB [geometry] <=> PP2B_slash_CaM_Ca_n_minus_CaNAB_slash_PP2B_sbo_7_sbc__slash_PP2B_sbo_7_sbc__cplx [geometry]
   rate = k1 * AMPAR_memb_slash_A831_star_845_star__B * PP2B_slash_CaM_Ca_n_minus_CaNAB - k2 * PP2B_slash_CaM_Ca_n_minus_CaNAB_slash_PP2B_sbo_7_sbc__slash_PP2B_sbo_7_sbc__cplx
   with k1 = 2.01182e-17 litre^2 10^-6 mole^-1 second^-1, k2 = 7.2e-16 litre second^-1
180. PP2B_slash_CaM_Ca_n_minus_CaNAB_slash_PP2B_sbo_7_sbc__2: PP2B_slash_CaM_Ca_n_minus_CaNAB_slash_PP2B_sbo_7_sbc__slash_PP2B_sbo_7_sbc__cplx [geometry] => AMPAR_memb_slash_A831_star__B [geometry_sbo_1_sbc_] + PP2B_slash_CaM_Ca_n_minus_CaNAB [geometry]
   rate = k3 * PP2B_slash_CaM_Ca_n_minus_CaNAB_slash_PP2B_sbo_7_sbc__slash_PP2B_sbo_7_sbc__cplx
   with k3 = 1.8e-16 litre second^-1
181. PP2B_slash_CaM_Ca_n_minus_CaNAB_slash_PP2B_sbo_8_sbc__1: AMPAR_memb_slash_A845_star__B831_star_845_star_ [geometry_sbo_1_sbc_] + PP2B_slash_CaM_Ca_n_minus_CaNAB [geometry] <=> PP2B_slash_CaM_Ca_n_minus_CaNAB_slash_PP2B_sbo_8_sbc__slash_PP2B_sbo_8_sbc__cplx [geometry]
   rate = k1 * AMPAR_memb_slash_A845_star__B831_star_845_star_ * PP2B_slash_CaM_Ca_n_minus_CaNAB - k2 * PP2B_slash_CaM_Ca_n_minus_CaNAB_slash_PP2B_sbo_8_sbc__slash_PP2B_sbo_8_sbc__cplx
   with k1 = 2.01182e-17 litre^2 10^-6 mole^-1 second^-1, k2 = 7.2e-16 litre second^-1
182. PP2B_slash_CaM_Ca_n_minus_CaNAB_slash_PP2B_sbo_8_sbc__2: PP2B_slash_CaM_Ca_n_minus_CaNAB_slash_PP2B_sbo_8_sbc__slash_PP2B_sbo_8_sbc__cplx [geometry] => AMPAR_memb_slash_A_B831_star_845_star_ [geometry_sbo_1_sbc_] + PP2B_slash_CaM_Ca_n_minus_CaNAB [geometry]
   rate = k3 * PP2B_slash_CaM_Ca_n_minus_CaNAB_slash_PP2B_sbo_8_sbc__slash_PP2B_sbo_8_sbc__cplx
   with k3 = 1.8e-16 litre second^-1
183. PP2B_slash_CaM_Ca_n_minus_CaNAB_slash_PP2B_sbo_9_sbc__1: AMPAR_memb_slash_A845_star__B831_star_845_star_ [geometry_sbo_1_sbc_] + PP2B_slash_CaM_Ca_n_minus_CaNAB [geometry] <=> PP2B_slash_CaM_Ca_n_minus_CaNAB_slash_PP2B_sbo_9_sbc__slash_PP2B_sbo_9_sbc__cplx [geometry]
   rate = k1 * AMPAR_memb_slash_A845_star__B831_star_845_star_ * PP2B_slash_CaM_Ca_n_minus_CaNAB - k2 * PP2B_slash_CaM_Ca_n_minus_CaNAB_slash_PP2B_sbo_9_sbc__slash_PP2B_sbo_9_sbc__cplx
   with k1 = 2.01182e-17 litre^2 10^-6 mole^-1 second^-1, k2 = 7.2e-16 litre second^-1
184. PP2B_slash_CaM_Ca_n_minus_CaNAB_slash_PP2B_sbo_9_sbc__2: PP2B_slash_CaM_Ca_n_minus_CaNAB_slash_PP2B_sbo_9_sbc__slash_PP2B_sbo_9_sbc__cplx [geometry] => AMPAR_memb_slash_A845_star__B831_star_ [geometry_sbo_1_sbc_] + PP2B_slash_CaM_Ca_n_minus_CaNAB [geometry]
   rate = k3 * PP2B_slash_CaM_Ca_n_minus_CaNAB_slash_PP2B_sbo_9_sbc__slash_PP2B_sbo_9_sbc__cplx
   with k3 = 1.8e-16 litre second^-1
185. PP2B_slash_CaM_Ca_n_minus_CaNAB_slash_PP2B_sbo_10_sbc__1: AMPAR_memb_slash_A_B831_star_845_star_ [geometry_sbo_1_sbc_] + PP2B_slash_CaM_Ca_n_minus_CaNAB [geometry] <=> PP2B_slash_CaM_Ca_n_minus_CaNAB_slash_PP2B_sbo_10_sbc__slash_PP2B_sbo_10_sbc__cplx [geometry]
   rate = k1 * AMPAR_memb_slash_A_B831_star_845_star_ * PP2B_slash_CaM_Ca_n_minus_CaNAB - k2 * PP2B_slash_CaM_Ca_n_minus_CaNAB_slash_PP2B_sbo_10_sbc__slash_PP2B_sbo_10_sbc__cplx
   with k1 = 2.01182e-17 litre^2 10^-6 mole^-1 second^-1, k2 = 7.2e-16 litre second^-1
186. PP2B_slash_CaM_Ca_n_minus_CaNAB_slash_PP2B_sbo_10_sbc__2: PP2B_slash_CaM_Ca_n_minus_CaNAB_slash_PP2B_sbo_10_sbc__slash_PP2B_sbo_10_sbc__cplx [geometry] => AMPAR_memb_slash_A_B831_star_ [geometry_sbo_1_sbc_] + PP2B_slash_CaM_Ca_n_minus_CaNAB [geometry]
   rate = k3 * PP2B_slash_CaM_Ca_n_minus_CaNAB_slash_PP2B_sbo_10_sbc__slash_PP2B_sbo_10_sbc__cplx
   with k3 = 1.8e-16 litre second^-1
187. PP2B_slash_CaM_Ca_n_minus_CaNAB_slash_PP2B_sbo_11_sbc__1: AMPAR_memb_slash_A845_star__B831_star_ [geometry_sbo_1_sbc_] + PP2B_slash_CaM_Ca_n_minus_CaNAB [geometry] <=> PP2B_slash_CaM_Ca_n_minus_CaNAB_slash_PP2B_sbo_11_sbc__slash_PP2B_sbo_11_sbc__cplx [geometry]
   rate = k1 * AMPAR_memb_slash_A845_star__B831_star_ * PP2B_slash_CaM_Ca_n_minus_CaNAB - k2 * PP2B_slash_CaM_Ca_n_minus_CaNAB_slash_PP2B_sbo_11_sbc__slash_PP2B_sbo_11_sbc__cplx
   with k1 = 2.01182e-17 litre^2 10^-6 mole^-1 second^-1, k2 = 7.2e-16 litre second^-1
188. PP2B_slash_CaM_Ca_n_minus_CaNAB_slash_PP2B_sbo_11_sbc__2: PP2B_slash_CaM_Ca_n_minus_CaNAB_slash_PP2B_sbo_11_sbc__slash_PP2B_sbo_11_sbc__cplx [geometry] => AMPAR_memb_slash_A_B831_star_ [geometry_sbo_1_sbc_] + PP2B_slash_CaM_Ca_n_minus_CaNAB [geometry]
   rate = k3 * PP2B_slash_CaM_Ca_n_minus_CaNAB_slash_PP2B_sbo_11_sbc__slash_PP2B_sbo_11_sbc__cplx
   with k3 = 1.8e-16 litre second^-1
189. PP2B_slash_CaM_Ca_n_minus_CaNAB_slash_PP2B_sbo_12_sbc__1: AMPAR_memb_slash_A835_star_845_star__B835_star_845_star_ [geometry_sbo_1_sbc_] + PP2B_slash_CaM_Ca_n_minus_CaNAB [geometry] <=> PP2B_slash_CaM_Ca_n_minus_CaNAB_slash_PP2B_sbo_12_sbc__slash_PP2B_sbo_12_sbc__cplx [geometry]
   rate = k1 * AMPAR_memb_slash_A835_star_845_star__B835_star_845_star_ * PP2B_slash_CaM_Ca_n_minus_CaNAB - k2 * PP2B_slash_CaM_Ca_n_minus_CaNAB_slash_PP2B_sbo_12_sbc__slash_PP2B_sbo_12_sbc__cplx
   with k1 = 2.01182e-17 litre^2 10^-6 mole^-1 second^-1, k2 = 7.2e-16 litre second^-1